EC 4.3.1.7: ethanolamine ammonia-lyase (BRENDA) (part 2 of 2)
Reaction: ethanolamine = acetaldehyde + NH3

kcat/KM:
- 720 mM-1 s-1 for ethanolamine (purified EAL, pH 7.5, 25°C); Salmonella enterica subsp. enterica serovar Typhimurium [Bovell 2013]
- 730 mM-1 s-1 for ethanolamine (reconstituted EAL (from EutB and EutC subunits), pH 7.5, 25°C); Salmonella enterica subsp. enterica serovar Typhimurium [Bovell 2013]

Specific activity:
- Externally added guanidine hydrochloride leads to significant R160A EAL enzyme activity under Vmax conditions, the activity of R160A EAL increases with guanidine hydrochloride concentration and reaches a maximum at 10 mM, which represents 2.3% of the activity of the wild-type control. The resurrection of enzyme activity in R160A EAL by externally added guanidine hydrochloride provides strong support that a positively charged arginine side chain in the active site is catalytically essential.; Salmonella enterica subsp. enterica serovar Typhimurium [Sun 2008]
- activity of the purified enzyme with aminoethanol as substrate is 20-30 micromol/min/mg.; Salmonella enterica subsp. enterica serovar Typhimurium [Warncke 1999]
- enzyme activity is determined by using the coupled assay with alcohol dehydrogenase/NADH, the specific activity of the purified enzyme with aminoethanol as substrate was 20-30 micromol/min/mg; Salmonella enterica subsp. enterica serovar Typhimurium [Zhu 2008]
- specific activity is 30-45 micromol ethanolamine/min/mg of EAL at 25°C, determined by the EAL-alcohol dehydrogenase coupled assay; Salmonella enterica subsp. enterica serovar Typhimurium [Bender 2008]
- specific activity of the purified enzyme with aminoethanol as the substrate is 35-45 micromol/min/mg, determined by using the coupled assay with alcohol dehydrogenase/NADH; Salmonella enterica subsp. enterica serovar Typhimurium [Robertson 2009]
- truncated enzymes, after purificaton, value between 12.45 and 63.1; Escherichia coli [Akita 2010]
- 13.9 µmol/min/mg; Escherichia coli [Blackwell 1978]
- 14.1 µmol/min/mg; Clostridium sp. [Kaplan 1971, Kaplan 1968]
- 25.3 µmol/min/mg; Salmonella enterica subsp. enterica serovar Typhimurium [Faust 1992]
- 35 µmol/min/mg; Clostridium sp. [Joblin 1976]
- 55.1 µmol/min/mg (wild-type enzyme, after purification); Escherichia coli [Akita 2010]

Function:
- physiological function (involved in ethanolamine degradation pathway); Listeria monocytogenes [Tsoy 2009]

Localisation:
- microcompartiment shell protein; Escherichia coli [Nikolakakis 2009]
- cytosol (cytosolic organelles, bacterial microcompartment); Escherichia coli [Sagermann 2009]
- ethanolamine metabolosome (carboxysome-like structure, is nedded to concentrate low levels of ethanolamine catabolic enzymes, to keep the level of toxic acetaldehyde low, to generate enough acetyl-CoA to support cell growth, and to maintain a pool of free CoA); Salmonella enterica [Brinsmade 2005]

Post-translational modification:
- side-chain modification (a truncated open reading frame downstream of the eutC gene for the small subunit contains an N-terminal motif characteristic of membrane-anchored lipoproteins); Rhodococcus sp. [De Mot 1994]

Variants:
- N-terminal truncated enzyme, similar to wild-type enzyme in catalytic properties, more resistant to p-chloromercuribenzoate than wild-type enzyme; Escherichia coli [Akita 2010]
- Overexpression of deletion mutants of the enzyme beta subunit DELTA4-30 and DELTA4-43. N-terminal truncation of the Escherichia coli EAL beta-subunit dramatically increases the solubility of the enzyme without altering its catalytic properties; Escherichia coli [Shibata 2010a]
- D362A (mutant shows highly decreased kcat compared to wild-type, mutant undergoes quicker inactivation compared to wild-type); Escherichia coli [Mori 2014]
- D362E (mutant shows highly decreased kcat compared to wild-type); Escherichia coli [Mori 2014]
- D362N (mutant shows highly decreased kcat compared to wild-type); Escherichia coli [Mori 2014]
- E287A (mutant shows highly decreased kcat compared to wild-type, mutant undergoes quicker inactivation compared to wild-type); Escherichia coli [Mori 2014]
- E287D (mutant shows highly decreased kcat compared to wild-type); Escherichia coli [Mori 2014]
- E287H (mutant shows highly decreased kcat compared to wild-type); Escherichia coli [Mori 2014]
- E287Q (mutant shows highly decreased kcat compared to wild-type); Escherichia coli [Mori 2014]
- N193A (mutant shows highly decreased kcat compared to wild-type, mutant undergoes quicker inactivation compared to wild-type); Escherichia coli [Mori 2014]
- N193D (mutant shows decreased kcat compared to wild-type but mutant retains partial activity, Km (ethanolamine) increased compared to wild-type); Escherichia coli [Mori 2014]
- Q162A (mutant shows highly decreased kcat compared to wild-type, mutant undergoes quicker inactivation compared to wild-type); Escherichia coli [Mori 2014]
- Q162E (mutant shows decreased kcat compared to wild-type but mutant retains partial activity, Km (ethanolamine) increased compared to wild-type); Escherichia coli [Mori 2014]
- Q162H (mutant shows decreased kcat compared to wild-type but mutant retains partial activity, Km (ethanolamine) increased compared to wild-type); Escherichia coli [Mori 2014]
- Q162K (mutant shows highly decreased kcat compared to wild-type); Escherichia coli [Mori 2014]
- R160A (Assembles into an oligomer, catalytically inactive, reacts with substrates to form magnetically isolated Co2+ and unidentified radical species, activity is resurrected by externally added guanidinium to 2.3% of wild-type. R160A EutB is unstable and forms strongly associated, high molecular mass aggregates.); Salmonella enterica subsp. enterica serovar Typhimurium [Sun 2008]
- R160A (mutant shows highly decreased kcat compared to wild-type, mutant undergoes quicker inactivation compared to wild-type); Escherichia coli [Mori 2014]
- R160E (mutant fails to assemble into an oligomer); Salmonella enterica subsp. enterica serovar Typhimurium [Sun 2008]
- R160I (mutant fails to assemble into an oligomer); Salmonella enterica subsp. enterica serovar Typhimurium [Sun 2008]
- R160K (assembles into an oligomer, mutant displays catalytic turnover of aminoethanol, with a 180-fold lower value of kcat/KM relative to wild-type enzyme, forms Co2-substrate radical pair intermediate states during turnover on aminoethanol and (S)-2-aminopropanol substrates); Salmonella enterica subsp. enterica serovar Typhimurium [Sun 2008]
- R160K (mutant shows decreased kcat compared to wild-type but mutant retains partial activity, Km (ethanolamine) increased compared to wild-type); Escherichia coli [Mori 2014]

Subunits:
- dimer (1 * 32000 + 1 * 49100); Salmonella enterica subsp. enterica serovar Typhimurium [Jones 2009]
- dodecamer (6 * 35200 + 6 * 56900, the small subunit seems to be responsible for cobalamin binding, SDS-PAGE); Escherichia coli [Pennington 1981]
- dodecamer (alpha6beta6, 6 * 35000 + 6 * 50000, SDS-PAGE); Salmonella enterica subsp. enterica serovar Typhimurium [Faust 1992]
- heterodecamer (alphabeta, 6*49000, 6*32000, SDS-PAGE); Escherichia coli [Akita 2010]
- hexamer (functional protein is a hexamer of alpha-beta-dimers (alpha-subunit of 50000 Da and beta-subunit of 31000 Da)); Salmonella enterica subsp. enterica serovar Typhimurium [Bender 2008]
- oligomer (8-10 * 57000, equilibrium sedimentation after treatment with guanidinium hydrochloride); Clostridium sp. [Kaplan 1971]
- oligomer (EutB and EutC monomers form the EutB-EutC heterodimer. Two heterodimers form a (EutB-EutC)2 homodimer, and three (EutB-EutC)2 homodimers form the biologically active oligomer. The model predicts that (EutB2)3 oligomer assembly occurs from isolated EutB, and that this hexameric structure templates the formation of the complete, native [(EutB-EutC)2]3 oligomer); Salmonella enterica subsp. enterica serovar Typhimurium [Bovell 2013]
- oligomer (Two subunits are present in a EutB6EutC6 stoichiometry, EAL is composed of a 453-residue EutB protein subunit and a 286-residue EutC protein subunit, which are coded by the eutb and eutc genes. The positive charge at the terminus of the R160 side chain of EutB is required to achieve the native EutB protein fold and the oligomeric structure of EAL); Salmonella enterica subsp. enterica serovar Typhimurium [Sun 2008]
- oligomer (x * 36000 + x * 51000, the 2 subunits are probably present in equimolar proportions, SDS-PAGE); Clostridium sp. [Wallis 1979]
- trimer (determination by gel filtration, freshly prepared protein oligomerizes readily into trimers in the presence or absence of 5 mM beta-mercaptoethanol, monomer consists of 219-amino-acids); Escherichia coli [Nikolakakis 2009]

Molecular weight:
- 30000 Da (SDS-PAGE, EutC monomer); Salmonella enterica subsp. enterica serovar Typhimurium [Bovell 2013]
- 31000 Da (beta-subunit); Salmonella enterica subsp. enterica serovar Typhimurium [Bender 2008]
- 32000 Da (1 * 32000 + 1 * 49100); Salmonella enterica subsp. enterica serovar Typhimurium [Jones 2009]
- 32000 Da (small subunit); Salmonella enterica subsp. enterica serovar Typhimurium [Jones 2007]
- 32100 Da (eutC protein subunit contains 286 amino acids); Salmonella enterica subsp. enterica serovar Typhimurium [Sun 2008]
- 35000 Da (alpha6beta6, 6 * 35000 + 6 * 50000, SDS-PAGE); Salmonella enterica subsp. enterica serovar Typhimurium [Faust 1992]
- 35200 Da (6 * 35200 + 6 * 56900, the small subunit seems to be responsible for cobalamin binding, SDS-PAGE); Escherichia coli [Pennington 1981]
- 36000 Da (x * 36000 + x * 51000, the 2 subunits are probably present in equimolar proportions, SDS-PAGE); Clostridium sp. [Wallis 1979]
- 48000 Da (SDS-PAGE, EutB monomer); Salmonella enterica subsp. enterica serovar Typhimurium [Bovell 2013]
- 480000 Da (gel filtration); Salmonella enterica subsp. enterica serovar Typhimurium [Faust 1992]
- 49100 Da (1 * 32000 + 1 * 49100); Salmonella enterica subsp. enterica serovar Typhimurium [Jones 2009]
- 49100 Da (large subunit); Salmonella enterica subsp. enterica serovar Typhimurium [Jones 2007]
- 49400 Da (eutB protein subunit contains 453 amino acids and the active site); Salmonella enterica subsp. enterica serovar Typhimurium [Sun 2008]
- 494000 Da (native PAGE, EAL oligomer); Salmonella enterica subsp. enterica serovar Typhimurium [Bovell 2013]
- 50000 Da (alpha-subunit); Salmonella enterica subsp. enterica serovar Typhimurium [Bender 2008]
- 50000 Da (alpha6beta6, 6 * 35000 + 6 * 50000, SDS-PAGE); Salmonella enterica subsp. enterica serovar Typhimurium [Faust 1992]
- 500000 Da (calculated for the holoenzyme); Salmonella enterica subsp. enterica serovar Typhimurium [Zhu 2008]
- 500000 Da (calculated holoenzyme molecular mass); Salmonella enterica subsp. enterica serovar Typhimurium [Warncke 1999]
- 500000 Da (whole enzyme, indicates that the two subunits are present in a EutB6EutC6 stoichiometry); Salmonella enterica subsp. enterica serovar Typhimurium [Sun 2008]
- 51000 Da (x * 36000 + x * 51000, the 2 subunits are probably present in equimolar proportions, SDS-PAGE); Clostridium sp. [Wallis 1979]
- 520000 Da (equilibrium sedimentation); Clostridium sp. [Kaplan 1971]
- 520000 Da (gel filtration); Escherichia coli [Pennington 1981]
- 560400 Da (gel filtration); Escherichia coli [Blackwell 1978]
- 56900 Da (6 * 35200 + 6 * 56900, the small subunit seems to be responsible for cobalamin binding, SDS-PAGE); Escherichia coli [Pennington 1981]
- 57000 Da (8-10 * 57000, equilibrium sedimentation after treatment with guanidinium hydrochloride); Clostridium sp. [Kaplan 1971]
- 66800 Da (for the trimer, determination by gel filtration); Escherichia coli [Nikolakakis 2009]

pH optimum:
- 6.8-8.2; Clostridium sp. [Kaplan 1971, Kaplan 1968]
- 7-8; Escherichia coli [Blackwell 1978]
- 7.45 (assay at); Salmonella enterica subsp. enterica serovar Typhimurium [Warncke 1999]
- 7.5 (assay at); Salmonella enterica subsp. enterica serovar Typhimurium [Bender 2008, Sun 2008, Robertson 2009, Zhu 2008, Bovell 2013]
- 7.5-8; Escherichia coli, Klebsiella aerogenes [Scarlett 1976]
- 8; Leifsonia aquatica [Blackwell 1976]
- 8 (assay at); Escherichia coli [Akita 2010, Mori 2014]

pH range:
- 5.8-8.9 (pH 5.8: about 30% of maximal activity, pH 8.9: about 70% of maximal activity); Clostridium sp. [Kaplan 1968]
- 6.6-8.2 (broad pH-optimum); Homo sapiens [Wang 2008]

Temperature optimum:
- 25 °C (assay at); Salmonella enterica subsp. enterica serovar Typhimurium [Bovell 2013]
- 37 °C (assay at); Escherichia coli [Akita 2010, Mori 2014]

pH stability:
- 4.6-8.5 (crystals have a remarkable high stability with respect to changes in pH); Escherichia coli [Nikolakakis 2009]

Stability:
- ethanolamine, dithiothreitol, glycerol and KCl protect the apoenzyme from inactivation; Escherichia coli [Blackwell 1978]
- K+ stabilizes the enzyme during dialysis or storage; Escherichia coli [Blackwell 1978]
- unusually high stability against different solvent conditions with respect to changes in pH and ionic strength.; Escherichia coli [Nikolakakis 2009]

Storage:
- -20°C, Tris/HCl buffer supplemented with glycerol, dithiothreitol, KCl and ethanolamine, stable for several months; Escherichia coli [Blackwell 1978]
- 4°C, 24 h, stable; Leifsonia aquatica [Blackwell 1976]
- 4°C, enzyme concentration 4 mg/ml, 10% loss of activity after 8 days, considerably less stable at concentrations below 0.1 mg/ml; Clostridium sp. [Kaplan 1971]

Crystal structure:
- deletion mutants of the enzyme beta subunit DELTA4-30 and DELTA4-43, to 8.0 and 2.1 A resolution, respcetively; Escherichia coli [Shibata 2010a]
- For crystallization trials, protein sample is dialyzed against 50 mM HEPES with pH 7.0 and concentrates to a final concentration of about 1 mg/ml. Purification results in highly pure protein that crystallizes readily under many different conditions, protein forms thin hexagonal plate-shaped crystals belonging to space group P3. Best crystals of Eut-L_NHIS are obtained in 3.3 M ammonium acetate, 5% polyethylene glycol 400 and 50 mM Tris buffer pH 7.5, crystals grow as hexagonal plates. Eut-L_CHIS crystals grow as single hexagonal plates with sharp edges. Crystals grow in 2 M NaCl, 100 mM phosphate, 100 mM MES buffer pH 6.5 and 4% PEG 400.; Escherichia coli [Nikolakakis 2009]
- N-terminal His6-tagged beta subunit lacking residues Lysbeta4-Cysbeta43, complexed with CN-cobalamin and (R)-2-amino-1-propanol or (S)-2-amino-1-propanol. The lower affinity for the (R)-enantiomer may be due to the conformational change of the ValR326 side chain of the enzyme. The pro-S hydrogen atom on C1 is abstracted by the adenosyl radical from both enantiomeric substrates. The NH2 group migrates from C2 to C1 by a suprafacial shift, with inversion of configuration at C1 for both enantiomeric substrates. (R)-2-amino-1-propanol is deaminated by the enzyme with inversion of configuration at C2, whereas the (S)-enantiomer is deaminated with retention. The rotameric radical intermediate from the (S)-enantiomer undergoes flipping to the rotamer from the (R)-enantiomer before the hydrogen back-abstraction, suggesting the preference of the enzyme active site for the rotamer from the (R)-enantiomer in equilibration, partly explained by steric repulsion of the (S)-enantiomer-derived product radical at C3 with the PheR329 and LeuR402 residues; Escherichia coli [Shibata 2011]
- N-terminal His6-tagged beta subunit lacking residues Lysbeta4-Cysbeta43, in complex with cyanocobalamin and in complex with cyanocobalamin or adeninylpentylcobalamin and substrates. The enzyme exists as a trimer of the (alphabeta)2 dimer. The active site is in the (beta/alpha)8 barrel of the-subunit, the beta-subunit covers the lower part of the cobalamin that is bound in the interface of the alpha- and beta-subunits. The structure complexed with adeninylpentylcobalamin reveals the presence of an adenine ring-binding pocket in the enzyme that accommodates the adenine moiety through a hydrogen bond network. The substrate is bound by six hydrogen bonds with active-site residues. Arg160 contributes to substrate binding most likely by hydrogen bonding with the O1 atom. Marked angular strains and tensile forces induced by tight enzyme-coenzyme interactions are responsible for breaking the coenzyme-Co-C bond. A major structural change upon substrate binding is not observed with this particular enzyme. Glu287, one of the substrate-binding residues, has a direct contact with the ribose group of the modeled adenosylcobalamin, which may contribute to the substrate-induced additional labilization of the Co-C bond; Escherichia coli [Shibata 2010b]

Cloning:
- cloning and overexpression of three different versions (eut-LpET151 his-tagged version (appends a cleavable 33-amino acid tag sequence to the N-terminus), Eut-L_NHIS (short His6-tagged version) and Eut-L_CHIS (short His6-tagged version)) of the protein is carried out directly from the Escherichia coli genome by selective PCR amplification. Selenomethione-derivatized proteins are obtained by growing cloned bacteria in selenomethionine-containing M9 minimal media. Protein overexpression and purification are performed.; Escherichia coli [Nikolakakis 2009]
- cloning in Escherichia coli overexpression strain incorporating the cloned Salmonella typhimurium EAL coding sequence; Salmonella enterica subsp. enterica serovar Typhimurium [Zhu 2008]
- Escherichia coli overexpression strain incorporating the cloned Salmonella typhimurium EAL coding sequence; Salmonella enterica subsp. enterica serovar Typhimurium [Robertson 2009]
- expressed as a His-taggd fusion protein; Salmonella enterica subsp. enterica serovar Typhimurium [Bovell 2013]
- expressed in Escherichia coli as a His-tagged fusion protein; Escherichia coli [Mori 2014]
- expression in Escherichia coli; Escherichia coli [Akita 2010]
- expression in Escherichia coli Escherichia coli; Escherichia coli [Shibata 2011]
- expression in Escherichia coli overexpression strain incorporating the cloned Salmonella typhimurium EAL coding sequences; Homo sapiens [Wang 2008]
- for expression in Escherichia coli; Salmonella enterica subsp. enterica serovar Typhimurium [Poyner 2006]
- N-terminal His6-tagged beta subunit lacking residues Lysbeta4-Cysbeta43; Escherichia coli [Shibata 2010b]
- overexpression in Escherichia coli; Salmonella enterica subsp. enterica serovar Typhimurium [Faust 1992, Faust 1990, Bender 2008, Warncke 1999, Jones 2009, Kohne 2017]
- The plasmid containing the ethanolamine ammonia-lyase coding sequence is extracted from the Escherichia coli overexpression strain. Site-directed mutagenesis is performed on the R160 position within the eutb sequence by using the GeneTailor site-directed mutagenesis kit. Five plasmids, including the four mutations R160A, R160K, R160E, and R160I and a wild-type control, are constructed and transformed into the competent Escherichia coli DH5R T1R strain.; Salmonella enterica subsp. enterica serovar Typhimurium [Sun 2008]
- the plasmid pET-SEAL, encoding the small and large subunits of EAL is expressed in Escherichia coli; Salmonella enterica subsp. enterica serovar Typhimurium [Jones 2007]

Purification:
- 31% yield after DEAE-cellulose column; Escherichia coli [Akita 2010]
- by nickel-affinity chromatography; Escherichia coli [Nikolakakis 2009]
- N-terminal truncation of the Escherichia coli EAL beta-subunit dramatically increases the solubility of the enzyme without altering its catalytic properties; Escherichia coli [Shibata 2010a]
- using Ni-NTA chromatography; Escherichia coli [Mori 2014]

Names used:
- AEL; Salmonella enterica subsp. enterica serovar Typhimurium [Sun 2008]
- EAL; Salmonella enterica subsp. enterica serovar Typhimurium, Homo sapiens, Escherichia coli [Poyner 2006, Jones 2007, Bender 2008, Robertson 2009, Zhu 2008, Wang 2008, Jones 2009, Bovell 2013, Mori 2014, Kohne 2017]
- ethanolamine ammonia lyase; Salmonella enterica subsp. enterica serovar Typhimurium, Escherichia coli [Jones 2009, Sagermann 2009]
- ethanolamine ammonia-lyase; Salmonella enterica subsp. enterica serovar Typhimurium, Escherichia coli, Homo sapiens [Poyner 2006, Jones 2007, Sun 2006, Nikolakakis 2009, Bender 2008, Sun 2008, Robertson 2009, Zhu 2008, Warncke 1999, Wang 2008, Akita 2010, Bovell 2013, Mori 2014]
- ethanolamine ammonia-lyase BMC; Escherichia coli [Nikolakakis 2009]
- ethanolamine deaminase; Salmonella enterica subsp. enterica serovar Typhimurium [Sun 2008, Warncke 1999]
- ethanolamine-ammonia lyase; Listeria monocytogenes [Tsoy 2009]
- eut-L; Escherichia coli [Nikolakakis 2009]
- EutB; Salmonella enterica subsp. enterica serovar Typhimurium [Sun 2008]
- EutB (contains the active site of the coenzyme B12 dependent enzyme ethanolamine ammonia-lyase); Salmonella enterica subsp. enterica serovar Typhimurium [Sun 2006]
- eutBC; Listeria monocytogenes [Tsoy 2009]

References:
[Kaplan 1971] Kaplan, B.H.; Stadtman, E.R. Ethanolamine deaminase (Clostridium sp.) (1971), Methods Enzymol., 17B, 818-824.
[Scarlett 1976] Scarlett, F.A.; Turner, J.M. Microbial metabolism of amino alcohols. Ethanolamine catabolism mediated by coenzyme B12-dependent ethanolamine ammonia-lyase in Escherichia coli and Klebsiella aerogenes (1976), J. Gen. Microbiol., 95, 173-176.
[Kaplan 1968] Kaplan, B.H.; Stadtman, E.R. Ethanolamine deaminase, a cobamide coenzyme-dependent enzyme. I. Purification, assay, and properties of the enzyme (1968), J. Biol. Chem., 243, 1787-1793.
[Pennington 1981] Pennington, S.J.; Jones, P.W.; Turner, J.M. The adenosylcobalamin-dependent ethanolamine ammonia-lyase of Escherichia coli (1981), Biochem. Soc. Trans., 9, 447.
[De Mot 1994] De Mot, R.; Nagy, I.; Schoofs, G.; Vanderleyden, J. Sequence of Rhodococcus gene cluster encoding the subunits of ethanolamine ammonia-lyase and an APC-like permease (1994), Can. J. Microbiol., 40, 403-407.
[Blackwell 1976] Blackwell, C.M.; Scarlett, F.A.; Turner, J.M. Ethanolamine catabolism by bacteria, including Escherichia coli (1976), Biochem. Soc. Trans., 4, 495-497.
[Joblin 1976] Joblin, K.N.; Johnson, A.W.; Lappert, M.F.; Wallis, O.C. Coenzyme B-12-dependent reactions. Part IV. Observations on the purification of ethanolamine ammonia-lyase (1976), Biochim. Biophys. Acta, 452, 262-270.
[Wallis 1979] Wallis, O.C.; Johnson, A.W.; Lappert, M.F. Studies on the subunit structure of the adenosylcobalamin-dependent enzyme ethanolamine ammonia-lyase (1979), FEBS Lett., 97, 196-199.
[Blackwell 1978] Blackwell, C.M.; Turner, J.M. Microbial metabolism of amino alcohols. Purification and properties of coenzyme B12-dependent ethanolamine ammonia-lyase of Escherichia coli (1978), Biochem. J., 175, 555-563.
[Faust 1992] Faust, L.P.; Babior, B.M. Overexpression, purification, and some properties of the AdoCbl-dependent ethanolamine ammonia-lyase from Salmonella typhimurium (1992), Arch. Biochem. Biophys., 294, 50-54.
[Faust 1990] Faust, L.R.; Connor, J.A.; Roof, D.M.; Hoch, J.A.; Babior, B.M. Cloning, sequencing, and expression of the genes encoding the adenosylcobalamin-dependent ethanolamine ammonia-lyase of Salmonella typhimurium (1990), J. Biol. Chem., 265, 12462-12466.
[Brinsmade 2005] Brinsmade, S.R.; Paldon, T.; Escalante-Semerena, J.C. Minimal functions and physiological conditions required for growth of Salmonella enterica on ethanolamine in the absence of the metabolosome (2005), J. Bacteriol., 187, 8039-8046.
[Poyner 2006] Poyner, R.R.; Anderson, M.A.; Bandarian, V.; Cleland, W.W.; Reed, G.H. Probing nitrogen-sensitive steps in the free-radical-mediated deamination of amino alcohols by ethanolamine ammonia-lyase (2006), J. Am. Chem. Soc., 128, 7120-7121.
[Jones 2007] Jones, A.R.; Hay, S.; Woodward, J.R.; Scrutton, N.S. Magnetic field effect studies indicate reduced geminate recombination of the radical pair in substrate-bound adenosylcobalamin-dependent ethanolamine ammonia lyase (2007), J. Am. Chem. Soc., 129, 15718-15727.
[Sun 2006] Sun, L.; Warncke, K. Comparative model of EutB from coenzyme B12-dependent ethanolamine ammonia-lyase reveals a beta8alpha8, TIM-barrel fold and radical catalytic site structural features (2006), Proteins, 64, 308-319.
[Nikolakakis 2009] Nikolakakis, K.; Ohtaki, A.; Newton, K.; Chworos, A.; Sagermann, M. Preliminary structural investigations of the Eut-L shell protein of the ethanolamine ammonia-lyase metabolosome of Escherichia coli (2009), Acta Crystallogr. Sect. F, 65, 128-132.
[Bender 2008] Bender, G.; Poyner, R.R.; Reed, G.H. Identification of the substrate radical intermediate derived from ethanolamine during catalysis by ethanolamine ammonia-lyase (2008), Biochemistry, 47, 11360-11366.
[Sun 2008] Sun, L.; Groover, O.A.; Canfield, J.M.; Warncke, K. Critical role of arginine 160 of the EutB protein subunit for active site structure and radical catalysis in coenzyme B12-dependent ethanolamine ammonia-lyase (2008), Biochemistry, 47, 5523-5535.
[Robertson 2009] Robertson, W.D.; Warncke, K. Photolysis of adenosylcobalamin and radical pair recombination in ethanolamine ammonia-lyase probed on the micro- to millisecond time scale by using time-resolved optical absorption spectroscopy (2009), Biochemistry, 48, 140-147.
[Zhu 2008] Zhu, C.; Warncke, K. Reaction of the Co(II)-substrate radical pair catalytic intermediate in coenzyme B12-dependent ethanolamine ammonia-lyase in frozen aqueous solution from 190 to 217 K (2008), Biophys. J., 95, 5890-5900.
[Warncke 1999] Warncke, K.; Schmidt, J.C.; Ke, S. Identification of a rearranged-substrate, product radical intermediate and the contribution of a product radical trap in vitamin B12 coenzyme-dependent ethanolaminene deaminase catalysis (1999), J. Am. Chem. Soc., 121, 10522-10528.
[Wang 2008] Wang, M.; Warncke, K. Kinetic and thermodynamic characterization of Co(II)-substrate radical pair formation in coenzyme B12-dependent ethanolamine ammonia-lyase in a cryosolvent system by using time-resolved, full-spectrum continuous-wave electron paramagnetic resonance spectr (2008), J. Am. Chem. Soc., 130, 4846-4858.
[Jones 2009] Jones, A.R.; Woodward, J.R.; Scrutton, N.S. Continuous wave photolysis magnetic field effect investigations with free and protein-bound alkylcobalamins (2009), J. Am. Chem. Soc., 131, 17246-17253.
[Tsoy 2009] Tsoy, O.; Ravcheev, D.; Mushegian, A. Comparative genomics of ethanolamine utilization (2009), J. Bacteriol., 191, 7157-7164.
[Akita 2010] Akita, K.; Hieda, N.; Baba, N.; Kawaguchi, S.; Sakamoto, H.; Nakanishi, Y.; Yamanishi, M.; Mori, K.; Toraya, T. Purification and some properties of wild-type and N-terminal-truncated ethanolamine ammonia-lyase of Escherichia coli (2010), J. Biochem., 147, 83-93.
[Sagermann 2009] Sagermann, M.; Ohtaki, A.; Nikolakakis, K. Crystal structure of the EutL shell protein of the ethanolamine ammonia lyase microcompartment (2009), Proc. Natl. Acad. Sci. USA, 106, 8883-8887.
[Shibata 2010a] Shibata, N.; Tamagaki, H.; Ohtsuki, S.; Hieda, N.; Akita, K.; Komori, H.; Shomura, Y.; Terawaki, S.; Toraya, T.; Yasuoka, N.; Higuchi, Y. Expression, crystallization and preliminary X-ray crystallographic study of ethanolamine ammonia-lyase from Escherichia coli (2010), Acta Crystallogr. Sect. F, 66, 709-711.
[Shibata 2011] Shibata, N.; Higuchi, Y.; Toraya, T. How coenzyme B12-dependent ethanolamine ammonia-lyase deals with both enantiomers of 2-amino-1-propanol as substrates: structure-based rationalization (2011), Biochemistry, 50, 591-598.
[Shibata 2010b] Shibata, N.; Tamagaki, H.; Hieda, N.; Akita, K.; Komori, H.; Shomura, Y.; Terawaki, S.; Mori, K.; Yasuoka, N.; Higuchi, Y.; Toraya, T. Crystal structures of ethanolamine ammonia-lyase complexed with coenzyme B12 analogs and substrates (2010), J. Biol. Chem., 285, 26484-26493.
[Bovell 2013] Bovell, A.M.; Warncke, K. The structural model of Salmonella typhimurium ethanolamine ammonia-lyase directs a rational approach to the assembly of the functional [(EutB-EutC)2]3 oligomer from isolated subunits (2013), Biochemistry, 52, 1419-1428.
[Mori 2014] Mori, K.; Oiwa, T.; Kawaguchi, S.; Kondo, K.; Takahashi, Y.; Toraya, T. Catalytic roles of substrate-binding residues in coenzyme B12-dependent ethanolamine ammonia-lyase (2014), Biochemistry, 53, 2661-2671.
[Kohne 2017] Kohne, M.; Zhu, C.; Warncke, K. Two dynamical regimes of the substrate radical rearrangement reaction in B12-dependent ethanolamine ammonia-lyase resolve contributions of native protein configurations and collective configurational fluctuations to catalysis (2017), Biochemistry, 56, 3257-3264 .